Organism: Homo sapiens

Regulation collected from pathway and interaction resources:
FOXP3 (Forkhead box protein P3) regulates transcription of [this gene product] [HTRIdb; PMID 20554955]

Intercellular roles and location: receptor, transmembrane, transporter

Target: SLC35G3
Identifier: Q8N808
Protein name: Solute carrier family 35 member G3